Cngb3 (MGI:MGI:1353562)
Organism: Mus musculus
Type: Gene Ontology causal activity model

Annotated activities:
- Cngb3 has cGMP binding [curator inference: PMID 10662822]
- Cngb3 has intracellularly cGMP-activated cation channel activity [physical interaction: PMID 10662822]
- Cngb3 has protein binding; input Cnga3 [physical interaction: PMID 10662822]
Other statements:
- Cngb3 (located in photoreceptor outer segment) [direct assay: PMID 15634774]
- Cngb3 (located in plasma membrane) [curator inference: PMID 10662822]